sqv-8, Protein SQV-8 (Caenorhabditis elegans)

Lipid-related gene in the LIPID MAPS Proteome Database (LMP008145). Gene ID 174517. UniProt Q09363.

Synonyms: CELE_ZK1307.5
EC Number: 2.4.1.135
KEGG pathways: Glycosaminoglycan biosynthesis - chondroitin sulfate / dermatan sulfate; Glycosaminoglycan biosynthesis - heparan sulfate / heparin
Reactome pathways: A tetrasaccharide linker sequence is required for GAG synthesis
GO function: galactosylgalactosylxylosylprotein 3-beta-glucuronosyltransferase activity (IEA); glucuronosyltransferase activity (IDA); metal ion binding (IEA)
GO process: chondroitin sulfate biosynthetic process (IMP); embryo development ending in birth or egg hatching (IMP); morphogenesis of an epithelium (IMP); oviposition (IMP); pharynx development (IMP); reproduction (IMP); spermatid development (IMP); vulval development (IMP)
GO component: integral component of membrane (IEA); membrane (IDA)
Domains: Glycosyl transferase, family 43; Nucleotide-diphospho-sugar transferases